Organism: Pseudomonas aeruginosa PAO1
Location: Cell inner membrane; Multi-pass membrane protein
General function: Involved in N-acyltransferase activity
Specific function: Transfers the fatty acyl group on membrane lipoproteins

Metabolites:
2-Acyl-sn-glycero-3-phosphoethanolamine (N-C16:0); 2-Acyl-sn-glycero-3-phosphoglycerol (N-C16:0); PE(14:0/14:0); PG(16:0/16:0)

Gene Ontology:
Component: cell part; integral to membrane; intrinsic to membrane; membrane part
Function: acyltransferase activity; catalytic activity; hydrolase activity; hydrolase activity, acting on carbon-nitrogen (but not peptide) bonds; N-acyltransferase activity; transferase activity; transferase activity, transferring acyl groups; transferase activity, transferring acyl groups other than amino-acyl groups
Process: biosynthetic process; cellular macromolecule biosynthetic process; lipoprotein biosynthetic process; macromolecule biosynthetic process; metabolic process; nitrogen compound metabolic process

Protein: Apolipoprotein N-acyltransferase (lnt, PA3984); also called ALP N-acyltransferase, Copper homeostasis protein cutE